LexA regulon
Pseudoalteromonas tunicata D2, RegPrecise 3

Biological process: SOS response
Effector: DNA damage
Regulator family: LexA
Regulator locus tag: PTD2_16946
Regulog: LexA - Alteromonadales
Regulator type: Transcription factor
Regulation mode: repressor
Size: 14 genes in 11 operons
Method: comparative genomics reconstruction; positions are relative to the first gene's start codon

Regulated operons:
Operon recN
  Sites: TACTGTATAAATTAACAGTT at -43 (score 6.2); AACTGGATGGATAAACAGTA at -19 (score 5.5)
  recN (PTD2_10739): DNA repair protein RecN
Operon lexA
  Site: AGCTGTATATAATCACAGTA at -45 (score 5.5)
  lexA (PTD2_16946): SOS-response repressor and protease LexA (EC 3.4.21.88)
Operon SSF52540
  Site: CACTGTATAAACAACCAGTA at -28 (score 5.7)
  SSF52540 (PTD2_18455): hypothetical protein, P-loop containing nucleoside triphosphate hydrolase family
Operon umuD-umuC
  Site: TACTGTATATAACTACAGTA at -21 (score 6)
  umuD (PTD2_17880): DNA polymerase V, subunit UmuD
  umuC (PTD2_17875): DNA polymerase V, subunit UmuC
Operon dinB
  Site: TACTGTATAAAAAAACAGTG at -52 (score 6.1)
  dinB (PTD2_12644): DNA polymerase IV (EC 2.7.7.7)
Operon uvrD
  Site: ACCTGTTCATAAAAACAGTA at -84 (score 5.4)
  uvrD (PTD2_09564): ATP-dependent DNA helicase II
Operon ATW7_03087
  Site: CACTGTATATAAAAACAGTG at -38 (score 6)
  ATW7_03087 (PTD2_02786): Putative orphan protein
Operon yebG
  Site: TACTGTATATAAAAACAGTG at -85 (score 6.3)
  yebG (PTD2_15577): SOS regulon DNA damage-inducible protein
Operon topB
  Site: CACTGTTAATCTATACAGTT at -33 (score 5.2)
  topB (PTD2_09304): DNA topoisomerase III (EC 5.99.1.2)
Operon recA
  Site: TACTGTTAATCTATACAGTA at -55 (score 5.5)
  recA (PTD2_13014): Recombinase A
Operon ruvC-ruvA-ruvB
  Site: CACTGGTAATTTATACAGTT at -66 (score 5.2)
  ruvC (PTD2_22617): Crossover junction endodeoxyribonuclease RuvC (EC 3.1.22.4)
  ruvA (PTD2_22612): Holliday junction DNA helicase RuvA
  ruvB (PTD2_22607): Holliday junction DNA helicase RuvB
